# R-CHOH-CO-CH2OH
KEGG compound C02319

Properties:
* Formula: C3H5O3R

Cross-references:
* PubChem: 5372
* ChEBI: 8740
